# Esreboxetine (USAN/INN)
KEGG drug D09340

## Properties
Formula: C19H23NO3
Exact mass: 313.1678
Mol weight: 313.39

## Efficacy
Antidepressant, Selective noradrenaline reuptake inhibitor (NRI)

## Targets
SLC6A2 (NAT1)

## Pathways of the targets
Synaptic vesicle cycle (hsa04721)

## Class
Neuropsychiatric agent
DG03085  Selective norepinephrine reuptake inhibitor (NRI)

## Classification
Drug groups > Neuropsychiatric agent > DG03085  Selective norepinephrine reuptake inhibitor (NRI) > DG01309  Esreboxetine
Target-based classification of drugs > Transporters > Solute carrier family > SLC6 > SLC6A2 (NAT1)

## Comment
Fluoxetine derivative
Treatment of depression
Chemical structure group: DG01309

## Cross-references
CAS: 98819-76-2
PubChem: 96026020
LigandBox: D09340
